1-(18-hydroxyoleoyl)-2-lyso-phosphatidate (cpd34177) in ModelSEED biochemistry

formula C21H39O8P, charge -2, mass 450.508; SMILES O=C(CCCCCCC/C=C\CCCCCCCCO)OC[C@@H](O)COP(=O)([O-])[O-]; InChIKey GFJKJLHWWZXDAU-KXFGNQBASA-L

Synonyms: 1-(18-hydroxyoleoyl)-sn-glycrol 3-phosphate

MetaCyc CPD-17372

Formed in:
- Glycerol-3-phosphate + (9Z)-18-hydroxyoctadec-9-enoyl-CoA <=> CoA + 1-(18-hydroxyoleoyl)-2-lyso-phosphatidate (rxn45107)
Consumed in:
- 18-hydroxylinoleoyl-CoA + 1-(18-hydroxyoleoyl)-2-lyso-phosphatidate <=> CoA + 1-[18-hydroxyoeoyl]-2-[18-hydroxy-lioleoyl]-sn-glycerol 3-phosphate (rxn44264)